PAK5 (p21 (RAC1) activated kinase 5)
Homo sapiens, Phospho.ELM

Substrates and sites (1):
- PAK5 (p21 (RAC1) activated kinase 5): S573 GVIHRDIKSDSILLTSDGRIK; PMID 11756552
